ANAPC2
Organism: Homo sapiens
Identifier: Q9UJX6
Protein name: Anaphase-promoting complex subunit 2

Regulation collected from pathway and interaction resources:
ANAPC11 (Anaphase-promoting complex subunit 11) activates ANAPC2 [HINT, HPRD, Lit-BM-17, Wang; PMID 10230407, 11739784, 26083744, 27120157, 27259151, 27509861, 27522463, 31455778, 32307883, 33789095, 35271311, 37735619, 12956947, 24163370]
ANAPC1 (Anaphase-promoting complex subunit 1) activates ANAPC2 [CancerCellMap, HINT, NetPath, Wang; PMID 10500174, 12956947, 26083744, 27120157, 27259151, 27509861, 27522463, 31455778, 32307883, 33789095, 35271311, 37735619]
ANAPC4 (Anaphase-promoting complex subunit 4) activates ANAPC2 [CancerCellMap, HINT, NetPath, Wang; PMID 10500174, 12956947, 26083744, 27120157, 27259151, 27509861, 27522463, 31455778, 32307883, 33789095, 35271311, 37735619]
FBXO5 (F-box only protein 5) inhibits ANAPC2 [ACSN, DIP, HINT, IntAct; PMID 15279786, 17303408, 17660363, 18590585, 7575488, 23708001, 16921029, 26083744, 33961781, 35271311]
CDC27 (Cell division cycle protein 27 homolog) activates ANAPC2 [CancerCellMap, HINT, HPRD, NetPath, SPIKE, Wang; PMID 10500174, 16648845, 17443186, 20360068, 26083744, 35271311, 10922056, 17145710]
CDK1 (Cyclin-dependent kinase 1) activates ANAPC2 [ACSN, Wang; PMID 12124778, 15279786, 15917306, 17303408, 17660363, 18590585, 19652693, 7575488]
BUB1B (Mitotic checkpoint serine/threonine-protein kinase BUB1 beta) inhibits ANAPC2 [HINT, Wang; PMID 25852190, 27509861, 27522463, 32307883, 32707033, 33961781, 35271311]
CDC14A (Dual specificity protein phosphatase CDC14A) inhibits ANAPC2 [ACSN, Wang; PMID 15279786, 17303408, 17660363, 18590585, 20144767, 7575488]
CDC20 (Cell division cycle protein 20 homolog) activates ANAPC2 [HINT, HPRD, LMPID, Wang; PMID 27114510, 27509861, 32307883, 35271311, 9811605, 19026787]
FZR1 (Fizzy-related protein homolog) activates ANAPC2 [CancerCellMap, Cui2007, HINT, HPRD, NetPath, Wang; PMID 10500174, 12956947, 26083744, 33961781, 35271311, 9811605]
ANAPC5 (Anaphase-promoting complex subunit 5) activates ANAPC2 [CancerCellMap, HINT, NetPath, Wang; PMID 10500174, 12956947, 26083744, 33961781, 35271311]
CDC16 (Cell division cycle protein 16 homolog) activates ANAPC2 [CancerCellMap, HINT, NetPath, Wang; PMID 10500174, 26496610, 31455778, 33961781, 35271311]
ANAPC10 (Anaphase-promoting complex subunit 10) activates ANAPC2 [CancerCellMap, HINT, NetPath, Wang; PMID 10500174, 26083744, 33789095, 35271311]
ANAPC7 (Anaphase-promoting complex subunit 7) activates ANAPC2 [HINT, HPRD, NetPath, Wang; PMID 26083744, 35271311, 10922056, 10500174]
CDC23 (Cell division cycle protein 23 homolog) activates ANAPC2 [CancerCellMap, HINT, NetPath, Wang; PMID 10500174, 26083744, 26496610, 35271311]
CDC26 (Anaphase-promoting complex subunit CDC26) activates ANAPC2 [HINT, HPRD, Wang; PMID 26083744, 33961781, 35271311, 10922056]
PLK1 (Serine/threonine-protein kinase PLK1) activates ANAPC2 [ACSN, Wang; PMID 18931676, 19270156, 19622404, 19686080]
ANAPC13 (Anaphase-promoting complex subunit 13) activates ANAPC2 [HINT, Wang; PMID 26083744, 33961781, 35271311]
CCNB1 (G2/mitotic-specific cyclin-B1) activates ANAPC2 [HINT, Wang; PMID 20080579, 22193957]
MAD2L1 (Mitotic spindle assembly checkpoint protein MAD2A) inhibits ANAPC2 [HPRD, Wang; PMID 9637688]
NAE1+UBA3 complex activates ANAPC2 [SIGNOR; PMID 25504797]
Signalling regulators without a cited paper, each activates ANAPC2: ADRM1, CDC14B, CHP1, CHP2, HSPB1, IDE, PAAF1, POMP, PPP3CA, PPP3CB, PPP3CC, PPP3R1, PPP3R2, PSMA1, PSMA2, PSMA3, PSMA4, PSMA5, PSMA6, PSMA7, PSMA8, PSMB1, PSMB10, PSMB11, PSMB2, PSMB3, PSMB4, PSMB5, PSMB6, PSMB7, PSMB8, PSMB9, PSMC1, PSMC2, PSMC3, PSMC4, PSMC5, PSMC6, PSMD1, PSMD10, PSMD11, PSMD12, PSMD13, PSMD14, PSMD2, PSMD3, PSMD4, PSMD5, PSMD6, PSMD7, PSMD8, PSMD9, PSME1, PSME2, PSME3, PSME4, PSMF1, RAD23B, SEM1, SLC10A2, TRIP12, UBE3A, UBE3C, UBQLN1, UBR1, UBXN1, UCHL5 [Wang]
Signalling regulators without a cited paper, each inhibits ANAPC2: BUB3, CCNE1, CCNE2, CDK2, MAD2L2 [Wang]
Binding partners, no direction known: ANAPC2 [CancerCellMap, HINT, NetPath; PMID 10500174, 31350353]; SMAD2 [HPRD, SPIKE; PMID 15231748]; UBE2S [DIP, HINT, Wang; PMID 23708001, 25306918, 25306923, 37735619]; WDR5 [HINT, HuRI; PMID 32076268]

Intercellular roles and location: intracellular
NetPath pathways: Transforming growth factor beta (TGF-beta) receptor
SignaLink pathways: WNT